Organism: Homo sapiens
EC: 2.7.1.23

Reactions catalysed:
Adenosine triphosphate + NAD => Adenosine diphosphate + NADP
NAD => NADP

Enzyme or complex: NAD kinase (NADK, UniProt O95544)